Organism: Bacillus subtilis 168
Source: SubtiWiki functional category

Genes and their functions:
- dxs (BSU_24270): biosynthesis of thiamine, MEP pathway of isoprenoid biosynthesis
   product: 1-deoxyxylulose-5-phosphate synthase
   EC: 2.2.1.7
   reaction: D-glyceraldehyde 3-phosphate + H+ + pyruvate => 1-deoxy-D-xylulose 5-phosphate + CO2 (according to UniProt)
   cofactors: TPP [PMID 35988322]
   essential: yes
- fni (BSU_22870): MEP pathway of isoprenoid biosynthesis
   product: isopentenyl diphosphate isomerase
   EC: 5.3.3.2
   reaction: isopentenyl diphosphate => dimethylallyl diphosphate (according to UniProt)
   localization: cytoplasm (according to UniProt)
- ispC (BSU_16550): MEP pathway of isoprenoid biosynthesis
   product: 1-deoxy-D-xylulose-5-phosphate reductoisomerase
   EC: 1.1.1.267
   reaction: 2-C-methyl-D-erythritol 4-phosphate + NADP+ => 1-deoxy-D-xylulose 5-phosphate + H+ + NADPH (according to UniProt)
   essential: yes
- ispD (BSU_00900): MEP pathway of isoprenoid biosynthesis
   product: 2-C-methyl-D-erythritol 4-phosphate cytidylyltransferase
   EC: 2.7.7.60
   reaction: 2-C-methyl-D-erythritol 4-phosphate + CTP + H+ => 4-CDP-2-C-methyl-D-erythritol + diphosphate (according to UniProt)
   essential: yes
- ispE (BSU_00460): MEP pathway of isoprenoid biosynthesis
   product: 4-diphosphocytidyl-2-C-methyl-D-erythritol kinase
   EC: 2.7.1.148
   reaction: Catalyzes the phosphorylation of the position 2 hydroxy group of 4-diphosphocytidyl-2C-methyl-D-erythritol (according to UniProt); 4-CDP-2-C-methyl-D-erythritol + ATP => 4-CDP-2-C-methyl-D-erythritol 2-phosphate + ADP + H+ (according to UniProt)
   essential: yes
- ispF (BSU_00910): MEP pathway of isoprenoid biosynthesis
   product: 2-C-methyl-D-erythrol-2,4-cyclodiphosphate synthase
   EC: 4.6.1.12
   reaction: 4-CDP-2-C-methyl-D-erythritol 2-phosphate => 2-C-methyl-D-erythritol 2,4-cyclic diphosphate + CMP (according to UniProt)
   essential: yes
- ispG (BSU_25070): MEP pathway of isoprenoid biosynthesis
   product: 1-hydroxy-2-methyl-2-(E)-butenyl-4-diphosphate synthase
   EC: 1.17.7.3
   reaction: (2E)-4-hydroxy-3-methylbut-2-enyl diphosphate + 2 H+ + H2O + oxidized [flavodoxin] => 2-C-methyl-D-erythritol 2,4-cyclic diphosphate + reduced [flavodoxin] (according to UniProt)
   cofactors: Fe-S cluster [PMID 29292548]
   localization: secreted (according to Swiss-Prot)
   essential: yes
- ispH (BSU_25160): MEP pathway of isoprenoid biosynthesis
   product: (E)-4-hydroxy-3-methylbut-2-enyl diphosphate reductase
   EC: 1.17.1.2
   reaction: H2O + isopentenyl diphosphate + 2 oxidized [2Fe-2S]-[ferredoxin] => (2E)-4-hydroxy-3-methylbut-2-enyl diphosphate + 2 H+ + 2 reduced [2Fe-2S]-[ferredoxin] (according to UniProt); dimethylallyl diphosphate + H2O + 2 oxidized [2Fe-2S]-[ferredoxin] => (2E)-4-hydroxy-3-methylbut-2-enyl diphosphate + 2 H+ + 2 reduced [2Fe-2S]-[ferredoxin] (according to UniProt)
   cofactors: Fe-S cluster [PMID 29292548]
   essential: yes
- nudF (BSU_23610): isoprenoid biosynthesis
   EC: 3.6.1.13
   reaction: ADP-D-ribose + H2O => AMP + D-ribose 5-phosphate + 2 H+ (according to UniProt)
- uppS (BSU_16530): cell wall biosynthesis
   product: undecaprenyl pyrophosphate synthetase
   EC: 2.5.1.31
   reaction: catalyzes eight consecutive condensation reactions of isopentenyl pyrophosphate (IPP) with farnesyl pyrophosphate (FPP) to form undecaprenyl pyrophosphate
   essential: yes
- yhfR (BSU_10340): isoprenoid biosynthesis
   reaction: phosphatase involved in isopentenol (isoprenoid) biosynthesis
- yisP (BSU_10810): control of kinC activity
   product: farnesyl diphosphate phosphatase
   reaction: farnesyl diphosphate -→ farnesol [PMID 25308276]
   cofactors: NADH [PMID 20713508]
- yqiD (BSU_24280): biosynthesis of peptidoglycan and teichoic acid
   product: geranyltransferase
   EC: 2.5.1.10
   reaction: (2E)-geranyl diphosphate + isopentenyl diphosphate => (2E,6E)-farnesyl diphosphate + ppi (according to UniProt)
   cofactors: Magnesium
   modification: None

This is the category Biosynthesis of isoprenoids

Parent categories: Metabolism > Lipid metabolism > Biosynthesis of lipids
